A KEGG ortholog group

Reactions catalysed
- Norfluorocurarine + [Reduced NADPH---hemoprotein reductase] + Oxygen <=> 18-Hydroxynorfluorocurarine + [Oxidized NADPH---hemoprotein reductase] + H2O (R13332)

Pathways
- Indole alkaloid biosynthesis (map00901)
- Metabolic pathways (map01100)
- Biosynthesis of secondary metabolites (map01110)

Modules
- Strychnine biosynthesis, geissoschizine => strychnine (M00980)

Functional classification
- Enzymes > 1. Oxidoreductases > 1.14  Acting on paired donors, with incorporation or reduction of molecular oxygen > 1.14.14  With reduced flavin or flavoprotein as one donor, and incorporation of one atom of oxygen into the other donor > 1.14.14.188  this ortholog

The ortholog described above: norfluorocurarine 18-hydroxylase
KEGG ortholog K27782
Symbol: NO
EC: 1.14.14.188

References
- Hong B et al. Biosynthesis of strychnine. Nature 607:617-622 (2022) doi:10.1038/s41586-022-04950-4
